Aminobenzoate degradation in Corynebacterium striatum
Subsystem of iCstrKCNa01FB23 (BioModels MODEL2304270005), a genome-scale metabolic model of Corynebacterium striatum. It holds 2 reactions and 3 genes.

- (S)-3-Hydroxybutanoyl-CoA ⇌ Crotonoyl-CoA + H2O in the cytosol. 3-hydroxyacyl-CoA dehydratase (3-hydroxybutanoyl-CoA) (EC 4.2.1.55), encoded by WP_049146700 or WP_049146705 or WP_086890687. Rhea 26558, 26559; KEGG R03026; MetaNetX MNXR1863.
- H+ + Nicotinamide adenine dinucleotide - reduced + O2 + Vanillate → Formaldehyde + H2O + Nicotinamide adenine dinucleotide + 3,4-Dihydroxybenzoate in the cytosol. Vanillateoxygen oxidoreductase  demethylating (EC 1.14.13.82), no gene assigned. Rhea 13021, 13022; KEGG R05274; MetaNetX MNXR5340.